Pathway figure: Metabolic pathway of Porphyra haitanensis under different UV-B radiation intensities
Paper: Effects of Different Short-Term UV-B Radiation Intensities on Metabolic Characteristics of Porphyra haitanensis. Shimei Fu, et al. Int J Mol Sci. 2021 Feb;22(4):2180. PMC7927003, F6

Caption: Metabolic pathway of Porphyra haitanensis under different UV-B radiation intensities. The values in the box represent the fold change of the metabolites; a multiple > 1 indicates upregulation, while a multiple < 1 indicates downregulation. The black solid and dotted arrows indicate direct and indirect reactions, respectively. MAN, D-mannose; SUC, sucrose; GLC, glucose; G6P, D-glucose 6-phosphate; F6P, beta-D-fructose-6-phosphate; PDE, dihydroxyacetone phosphate; 3-PGA, glycerate-3-phosphate; SER, DL-serine; PEP, phosphoenolpyruvic acid; E4P, D-erythrose 4-phosphate; GA, gallic acid; PHE, L-phenylalanine; TYR, L-tyrosine; TRP, L-tryptophan; PYR, pyruvic acid; ALA, L-alanine; VAL, L-valine; LEU, L-leucine; CIT, citric acid; OAA, oxaloacetic acid; ASP, L-aspartate; ASN, L-asparagine; THR, L-threonine; ILE, L-isoleucine; αKG, α-ketoglutarate; GLU, L-glutamate; GLN, L-glutamine; ARG, L-arginine; PRO, D-proline.
